Relations of Homo sapiens RAB5B in Comparative Toxicogenomics Database, through Pathway Commons
This database curates links between chemicals and genes. Its gene-to-gene pairs are inferred by rule, often only because both genes are linked to the same chemical, so the cited papers may not show a direct effect.

RAB5B has its expression controlled by FGF2 [PMID 37664457]; INS [PMID 28628672].
RAB5B is affected by 2,4-dibromophenyl 2,4,6-tribromophenyl ether [PMID 31675489]; 3-isobutyl-1-methyl-7H-xanthine [PMID 28628672]; 4,4'-sulfonyldiphenol [PMID 28628672]; Glyphosate [PMID 31295307]; N-methyl-4-phenylpyridinium [PMID 12710931]; Resveratrol [PMID 23557933]; Silver [PMID 26551752]; benzo[e]pyrene [PMID 30157460]; bisphenol A [PMID 34186270, 37567409]; bisphenol F [PMID 28628672]; cadmium dichloride [PMID 24527689]; cisplatin [PMID 27392435, 27594783]; cytarabine [PMID 19194470]; dexamethasone [PMID 28628672]; fluvastatin [PMID 16996129]; indometacin [PMID 28628672]; ivermectin [PMID 32959892]; leflunomide [PMID 28988120]; methapyrilene [PMID 30157460]; nickel dichloride [PMID 17312168]; potassium dichromate [PMID 23718831]; valproic acid [PMID 23179753, 25979313]; zoledronic acid [PMID 16996129].